# NPY4R
Organism: Homo sapiens
Identifier: P50391
Protein name: Neuropeptide Y receptor type 4

Regulation collected from pathway and interaction resources:
PPY (Pancreatic polypeptide prohormone) activates NPY4R [CellChatDB, CellPhoneDB, CellTalkDB, Fantom5, Guide2Pharma, HINT, HPMR, HPRD, Ramilowski2015, SIGNOR, STRING, Wang, connectomeDB2020, iTALK, scConnect; PMID 16807358, 7493937, 7592911, 8643460, 18767100, 35507650]
NPY (Pro-neuropeptide Y) activates NPY4R [CellChatDB, CellPhoneDB, CellTalkDB, Fantom5, Guide2Pharma, HPMR, HPRD, KEGG, Ramilowski2015, SIGNOR, STRING, Wang, connectomeDB2020, iTALK, scConnect; PMID 7592911, 7493937, 749]
PYY (Peptide YY) activates NPY4R [CellChatDB, CellPhoneDB, CellTalkDB, Fantom5, Guide2Pharma, HPMR, HPRD, Ramilowski2015, SIGNOR, STRING, Wang, connectomeDB2020, iTALK, scConnect; PMID 7592911, 7493937, 749]
Signalling regulators without a cited paper, each acts on NPY4R: GSK3B [PhosphoPoint]
E2F4 (Transcription factor E2F4) regulates transcription of NPY4R [HTRIdb; PMID 17531812]

Intercellular roles and location: cell surface, extracellular, plasma membrane, plasma membrane transmembrane, receptor, transmembrane